Complex: RXRB-THRA complex
Species: Homo sapiens
Database: CORUM
Description: Rxrb forms heterodimers with Thra and RARA that are more stable than either Rxrb homodimers or Thra/RARA heterodimers. Heterodimerization of Rxrb with these receptors leads to (i) enhanced DNA binding in vitro, (i) altered DNA recognition patterns and (i) increased transcriptional activity in vivo, analogous to the effects of the previously described RAR/Thra accessory factors. Using coimmunoprecipitation and EMSA, also a heterodimer between Rxrb from mouse and Thra from rat was shown (PMID: 1314168).
Synonyms: NR2B2-NR1A1 complex
Functions: nucleus; regulation of DNA-templated transcription; cellular response to hormone stimulus; cellular response to retinoic acid; cellular response to thyroid hormone stimulus
Drugs: Using a CAT activity assay in HeLa cells it was shown that alitretinoin (9-cis retinoic acid) inhibits the activity of the RXRA-THRB complex (PMID: 14668324). In another study it was found that the ligand for RXRP (9-cis-RA), either alone or in combination with thyroid hormone, did not enhance the transcription mediated by either the MBP- TRE, TSH-TRE, or the malic enzyme (ME)-TRE (PMID: 1314168). Using a ME-TRE-TK-CAT reporter gene assay in NIH 3T3 cells, it was shown that liothyronine (T3) increases the transcription activity of the RXRB-THRA complex (PMID: 7680034).
Cell line: in vitro
Purification: transcriptional complementation assay
Reference: PMID 14668324

Subunits (2):
- THRA (thyroid hormone receptor alpha): Thyroid hormone receptor alpha
- RXRB (retinoid X receptor beta): Retinoic acid receptor RXR-beta
